# Pllp, plasmolipin (Rattus norvegicus)

Lipid-related gene in the LIPID MAPS Proteome Database (LMP012699). Gene ID 64364. UniProt P47987.

Synonyms: Tm4sf11;
Alternate names: plasmolipin; transmembrane 4 superfamily member 11; plasma membrane proteolipid (plasmolipin);
Map Location: 19p12
Summary: induces the formation of voltage dependent K+ selective ion channels in lipid bilayers; may play a role in myelination [RGD, Feb 2006]
Function: Appears to be involved in myelination. Could also participate in ion transport events as addition of plasmolipin to lipid bilayers induces the formation of ion channels, which are voltage-dependent and K(+)-selective.
Similarity: Belongs to the MAL family
Similarity: Contains 1 MARVEL domain. {ECO:0000255 PROSITE- ProRule:PRU00581}.
Subcellular Location: Membrane ; Multi-pass membrane protein .
Subunit: Hexamer arranged as a trimer of two plasmolipin subunits.
Tissue Specificity: Expression restricted to the sciatic nerve, brain and kidney. In the sciatic nerve, found in Schwann cells; in the brain, in developing oligodendrocytes, especially of the corpus callosum, of cortical white matter, in the optic nerve and in the stratum radiatum and stratum oriens of the hippocampus. In kidney, segregated to the apical surface of renal tublar epithelia.
GO process: ion transport (IDA); myelination (IEP); response to wounding (IEP)
GO component: compact myelin (IDA); extracellular vesicular exosome (IEA); integral component of membrane (IEA); membrane raft (IDA)
Domains: Marvel domain; Myelin and lymphocyte (MAL) protein